RHEA:47616: ethionamide + NADPH + O2 + H(+) = ethionamide S-oxide + NADP(+) + H2O

Left side:
- ethionamide: CHEBI:4885; formula C8H10N2S, charge 0; SMILES CCc1cc(C(N)=S)ccn1
- NADPH [NADPH(4−)]: CHEBI:57783; formula C21H26N7O17P3, charge -4; SMILES NC(=O)C1=CN([C@@H]2O[C@H](COP(=O)([O-])OP(=O)([O-])OC[C@H]3O[C@@H](n4cnc5c(N)ncnc54)[C@H](OP(=O)([O-])[O-])[C@@H]3O)[C@@H](O)[C@H]2O)C=CC1
- O2 [dioxygen]: CHEBI:15379; formula O2, charge 0; SMILES O=O
- H(+) [hydron]: CHEBI:15378; formula H, charge 1; SMILES [H+]
Right side:
- ethionamide S-oxide: CHEBI:87805; formula C8H10N2OS, charge 0; SMILES CCc1cc(C(N)=S=O)ccn1
- NADP(+) [NADP(3−)]: CHEBI:58349; formula C21H25N7O17P3, charge -3; SMILES NC(=O)c1ccc[n+]([C@@H]2O[C@H](COP(=O)([O-])OP(=O)([O-])OC[C@H]3O[C@@H](n4cnc5c(N)ncnc54)[C@H](OP(=O)([O-])[O-])[C@@H]3O)[C@@H](O)[C@H]2O)c1
- H2O [water]: CHEBI:15377; formula H2O, charge 0; SMILES O
Reaction SMILES (left to right): CCC1=NC=CC(C(N)=S)=C1.NC(=O)C1=CN([C@@H]2O[C@H](COP(=O)([O-])OP(=O)([O-])OC[C@H]3O[C@@H](N4C=NC5=C4N=CN=C5N)[C@H](OP(=O)([O-])[O-])[C@@H]3O)[C@@H](O)[C@H]2O)C=CC1.O=O.[H+]>>CCC1=CC(C(N)=S=O)=CC=N1.NC(=O)C1=CC=C[N+]([C@@H]2O[C@H](COP(=O)([O-])OP(=O)([O-])OC[C@H]3O[C@@H](N4C=NC5=C4N=CN=C5N)[C@H](OP(=O)([O-])[O-])[C@@H]3O)[C@@H](O)[C@H]2O)=C1.[H]O[H]
Status: approved, chemically balanced.

Enzymes curated in Swiss-Prot (4 proteins, 4 organisms):
- Mycobacterium tuberculosis (strain ATCC 25618 / H37Rv): ethA, FAD-containing monooxygenase EthA (P9WNF9; experimental; PMID:11823459, PMID:14610090)
- Mycobacterium bovis (strain ATCC BAA-935 / AF2122/97): ethA, FAD-containing monooxygenase EthA (Q7TVI2; by similarity)
- Mycobacterium tuberculosis (strain CDC 1551 / Oshkosh): ethA, FAD-containing monooxygenase EthA (P9WNF8; by similarity)
- Mycolicibacterium smegmatis (strain ATCC 700084 / mc(2)155) (Mycobacterium smegmatis): ethA, FAD-containing monooxygenase EthA (A0R665; by similarity)

Literature: PMID:14610090, PMID:11823459
